Pathway figure: Anticancer effects of SBAs in Hepatocellular Carcinoma (HCC) and Pancreatic Cancer
Paper: Carcinogenic and anticancer activities of microbiota-derived secondary bile acids. Mobina Kouhzad, et al. Front Oncol. 2025;15(NA). PMC11813773, F3
Text mining of the figure suggests these Homo sapiens genes: BAS, BAX, NDRG2, STAT3

Caption: Anticancer effects of SBAs in Hepatocellular Carcinoma (HCC) and Pancreatic Cancer. (A) Effects in HCC: TUDCA: mitigates apoptosis induced by ER stress. CDCA: significantly increases NDRG2 expression, inhibiting hepatoma cell proliferation. Phosphorylates TGF-β via the TGR5-cAMP-PKA axis, enhancing T regulatory production. Inhibits cell growth in a dose- and time-dependent manner by increasing the Bax/Bcl-2 ratio and upregulating caspase-3. Disrupts the cell cycle, modulates Bax/Bcl-2 gene expression, and induces apoptosis. Transforms oxaliplatin-induced necrosis into apoptosis by inhibiting ROS generation and activating the p53-caspase 8 pathway. (B) Effects in Pancreatic Cancer: UDCA: reduces intracellular ROS, Prx2 levels, epithelial-mesenchymal transition (EMT), and stem cell formation. DCA and CA: cause cell cycle arrest at the G0/G1 phase, effectively inhibiting pancreatic cancer cell proliferation
